Events in order:
1. Molecular initiating event: Activation of mitogen-activated protein kinase kinase, extracellular signal-regulated kinase 1/2 [molecular level]
2. Key event: Increase, intracellular calcium [cellular level]
3. Key event: Increase, Mitochondrial dysfunction [cellular level]
4. Key event: Increase, Reactive oxygen species [cellular level]
5. Key event: Apoptosis [cellular level]
6. Key event: N/A, Neurodegeneration [tissue level]
7. Adverse outcome: Impairment, Learning and memory [individual level]

Causal links:
- Activation of mitogen-activated protein kinase kinase, extracellular signal-regulated kinase 1/2 -> Increase, intracellular calcium (adjacent, evidence moderate)
- Increase, intracellular calcium -> Increase, Mitochondrial dysfunction (adjacent, evidence moderate)
- Increase, Mitochondrial dysfunction -> Increase, Reactive oxygen species (adjacent, evidence high)
- Increase, Reactive oxygen species -> Apoptosis (adjacent, evidence high)
- Apoptosis -> N/A, Neurodegeneration (adjacent, evidence high)
- N/A, Neurodegeneration -> Impairment, Learning and memory (adjacent, evidence high)
- Increase, intracellular calcium -> Apoptosis (non-adjacent, evidence high)

Prototypical stressors: Heavy metals (cadmium, lead, copper, iron, nickel); Lead (CAS 7439-92-1); Arsenic (CAS 7440-38-2); Cadmium (CAS 7440-43-9); Manganese (CAS 7439-96-5)

Taxa (evidence): Rattus norvegicus (moderate), Mus musculus (moderate), Homo sapiens (moderate)
Life stages: All life stages (high)
Sex: Unspecific (moderate)

Name: Activation of MEK-ERK1/2 leads to deficits in learning and cognition via ROS and apoptosis
Adverse outcome pathway 500, AOP-Wiki. Short name: MEK-ERK1/2 activation leading to deficits in learning and cognition via ROS

Abstract:
Metal mixture activation of ERK1/2 and JNK1/2 in astrocytes leads to increased Ca2+ release (Asit Rai et al., 2010). Alterations to calcium, an essential nutrient which is required in multiple cellular and physiological functions, such as cell adhesion, signal transduction, and neurotransmission can be expected to have downstream effects in those functions (Antonio et al., 2002). While a variety of stimuli can trigger opening of the mitochondrial transition pore and cause apoptosis, a sustained intracellular increase in Ca2+ is one of the better-known triggers (Mattson 2000). Mitochondria play a role in stress responses and can produce ROS when damaged. Mitochondria are indeed a major source of ROS (Yan et al., 2013). Unchecked, excessive ROS can lead to the destruction of cellular components including lipids, protein, and DNA, and ultimately cell death via apoptosis or necrosis (Kannan and Jain 2000). Aberrant apoptosis has been implicated in the pathogenesis of neurodegeneration (Okouchi et al., 2007). It is well accepted that impairment of cell function or cell loss (neurodegeneration) in hippocampus will interfere with memory processes, since the hippocampus plays a key role in memory (Barker and Warburton 2011).
MEK-ERK1/2 is important in understanding uptake of metals into the brain and its relationship to deficits in learning and cognition from exposure to metals commonly detected at Superfund sites including lead, cadmium, manganese, and arsenic. Current risk assessment guidance dictates a largely chemical-by-chemical evaluation of exposures and risks, which fails to adequately address potential interactions with other chemicals, nonchemical stressors, and genetic factors. Cumulative risk assessment methods and approaches are evolving to meet regulatory needs (MacDonell et al., 2013; Backhaus and Faust 2012; IPCS 2009), but significant challenges remain. As our understanding of complex exposures and interactions continues to grow, synthesis and integration across disciplines and studies focused on different aspects of the environmental fate–exposure–toxicology–health outcome continuum are required to assess the likelihood of adverse effects and to support cumulative risk assessment. Environmental exposures are virtually always to complex mixtures (von Stackelberg et al., 2015).

Background:
This AOP was developed as part of an Environmental Protection Agency effort to increase the impact of AOPs published in the peer-reviewed literature, but heretofore unrepresented in the AOP-Wiki, by facilitating their entry and update. The originating work for this AOP was Katherine von Stackelberg & Elizabeth Guzy & Tian Chu & Birgit Claus Henn, 2015. Exposure to Mixtures of Metals and Neurodevelopmental Outcomes: A Multidisciplinary Review Using an Adverse Outcome Pathway Framework, Risk Analysis, John Wiley & Sons, vol. 35(6), pages 971-1016, June. This publication, and the work cited within, were used create and support this AOP and its respective KE and KER pages.
An examination of neurodevelopmental disorders and subclinical effects using multi-domain global neurodevelopment assessments is warranted as they can have profound population level implications. In the context of neurotoxicity, neurodevelopmental pathways in the developing human brain are not fully understood (Schubert et al., 2015; Bal-Price et al., 2015) although there are a number of commonly observed phenomena which may take part in those pathways e.g. changes in intracellular calcium, ROS generation, apoptosis, and neurotransmitter disruption. This AOP highlights a specific set of response-response relationships using a subset of those commonly observed phenonema related to metals and metal mixture exposures leading to deficits in learning and cognition.
The focus of the originating work was to conduct a review of the literature on relationships between prenatal and early life exposure to mixtures of lead (Pb), arsenic (As), cadmium (Cd), and manganese (Mn) with neurodevelopmental outcomes and then use an AOP framework to integrate lines of evidence from multiple disciplines based on evolving guidance developed by the Organization for Economic Cooperation and Development (OECD). Importantly, the review considered whether exposures to mixtures of metals was associated with neurodevelopment effects that were greater or less than effects from exposure to each individual metal.

Development strategy:
The originating authors conducted a literature search to develop a database of publications categorized by discipline or field of study: toxicology, epidemiology, exposure, and gene-environment interaction. The literature search relied on standard search engines such as PubMed, Web of Science, Google Scholar, Environmental Index, Scopus, Toxline, and Toxnet and the search strategy included terms related to metal mixtures, individual metals (e.g., arsenic, lead, manganese, and cadmium), neurodevelopmental health outcomes, and associated Medical Subject Headings (MeSH) terms. The originating authors reviewed references from individual citations to identify additional studies not captured through the literature search itself. They then included all relevant publications through September 2013. Only studies focused primarily on developmental or neurotoxic endpoints were included; those focused on carcinogenesis or other systemic effects were not included unless there was a particular relevance to a neurotoxic or developmental outcome.
The scope of the aforementioned EPA project was limited to re-representing the AOP(s) as presented in the originating publication. The literature used to support this AOP and its constituent pages began with the originating publication and followed to the primary, secondary, and tertiary works cited therein.
KE and KER page creation and re-use was determined using Handbook principles where page re-use was preferred. Once a baseline level of information was populated for the AOP the authors of the originating publication were contacted for collaboration.
Efforts were made not to editorialize or otherwise add any content to the AOP or its constituent pages that weren’t provided in the primary, secondary, or tertiary literature. In some cases, however, descriptive content was added to pages e.g., assays on a KE page, even if they weren’t specifically provided in the literature stemming from the originating publication.

Regulatory relevance (Impairment, Learning and memory):
A prime example of impairments in learning and memory as the adverse outcome for regulatory action is developmental lead exposure and IQ function in children (Bellinger, 2012). Most methods are well established in the published literature and many have been engaged to evaluate the effects of developmental thyroid disruption. The US EPA and OECD Developmental Neurotoxicity (DNT) Guidelines (OCSPP 870.6300 or OECD TG 426) as well as OECD TG 443 (OECD, 2018) both require testing of learning and memory (USEPA, 1998; OECD, 2007) advising to use the following tests passive avoidance, delayed-matching-to-position for the adult rat and for the infant rat, olfactory conditioning, Morris water maze, Biel or Cincinnati maze, radial arm maze, T-maze, and acquisition and retention of schedule-controlled behavior. These DNT Guidelines have been deemed valid to identify developmental neurotoxicity and adverse neurodevelopmental outcomes (Makris et al., 2009).
Also, in the frame of the OECD GD 43 (2008) on reproductive toxicity, learning and memory testing may have potential to be applied in the context of developmental neurotoxicity studies. However, many of the learning and memory tasks used in guideline studies may not readily detect subtle impairments in cognitive function associated with modest degrees of developmental thyroid disruption (Gilbert et al., 2012).

Overall assessment:
1. Support for Biological Plausibility of KERs | Defining Question | High (Strong) | Moderate | Low (Weak)
| Is there a mechanistic relationship between KEup and KEdown consistent with established biological knowledge? | Extensive understanding of the KER based on extensive previous documentation and broad acceptance. | KER is plausible based on analogy to accepted biological relationships, but scientific understanding is incomplete | Empirical support for association between KEs , but the structural or functional relationship between them is not understood.
Relationship 2942: Activation of MEK, ERK1/2 (2146) leads to Increase, intracellular calcium (1339) | Moderate Empirical evidence indicates a complex relationship between MEK, ERK1/2 activation and inhibition and Ca2+ response including Ca2+ feeding back into a ERK1/2 activation. This relationship appears to vary across species and cell type.
Relationship 3140: Increase, intracellular calcium (1339) leads to N/A, Mitochondrial dysfunction 1 (177) | Moderate There are both accepted associations between these two KEs and empirical evidence but the current state of understanding falls short of extensive.
Relationship 3141: N/A, Mitchondrial dysfunction 1 (177) leads to Increased, Reactive oxygen species (1115) | High This relationship has been studied in humans and human-model rodents extensively related to age-related diseases.
Relationship 2966: Increased, Reactive oxygen species (1115) leads to Apoptosis (1262) | High This is a well-studied relationship across taxa where modulation of ROS and its effect on subsequent apoptosis has been examined.
Relationship 2967: Apoptosis (1262) leads to N/A, Neurodegeneration (352) | High This relationship has been studied in humans and human-model rodents extensively related to age-related diseases.
Relationship 1069: N/A, Neurodegeneration (352) leads to Impairment, Learning and memory (341) | High This relationship has been studied in humans and human-model rodents extensively related to age-related diseases.
Relationship 2968: Increase, intracellular calcium (1339) leads to Apoptosis (1262) | High This relationship has been studied in humans and human-model rodents extensively related to age-related diseases.

Domain of applicability:
Life Stage
Life stages applicable to this AOP encompass the full life cycle. Many of the key events are measured in pregnant females with the adverse outcome (impairment, learning and memory) measured at all life stages.
Taxonomic Applicability
Most evidence for this AOP is derived from rodents and humans where rodents were selected with their ability to model human responses.
Sex Applicability
This AOP is applicable to all sexes.

Essentiality of the key events:
2. Essentiality of KEs | Defining question | High (Strong) | Moderate | Low (Weak)
| Are downstream KEs and/or the AO prevented if an upstream KE is blocked? | Direct evidence from specifically designed experimental studies illustrating essentiality for at least one of the important KEs | Indirect evidence that sufficient modification of an expected modulating factor attenuates or augments a KE | No or contradictory experimental evidence of the essentiality of any of the KEs.
KE 2146: Activation of MEK, ERK1/2 | Moderate MEK, ERK1/2 activation is fundamental in delivering signals which regulate the cell cycle, proliferation, differentiation, adhesion, and more. Disruptions in this activation have wide reaching effects however, there is evidence that downstream KEs can also activate this KE.
KE 1339: Increase, intracellular calcium | High Calcium, as a primary intracellular messenger in neurons and regulator of cell responses to stress has been shown to play an integral role in subsequent KEs.
KE 177: N/A, Mitchondrial dysfunction 1 | High The ubiquity and role of mitochondria in cell function is such that changes in this KE necessitate changes in downstream KEs.
KE 1115: Increased, Reactive oxygen species | High ROS has been shown to mediate apoptosis across taxa with changes in ROS levels affecting subsequent apoptosis.
KE 1262: Apoptosis | High Unregulated apoptosis has been shown to affect neurodegeneration and eventual learning and memory tasks in human and rodent models.
KE 352: N/A, Neurodegeneration | High Neurodegeneration has been causally linked to learning and memory tasks in human and rodent models.
KE 341: Impairment, Learning and memory | N/A
AOP 500 | High/Moderate There is evidence for manipulation of downstream KEs based on manipulation of upstream KEs in multiple KERs.

Weight of evidence:
3. Empirical Support for KERs | Defining Questions | High (Strong) | Moderate | Low (Weak)
| Does empirical evidence support that a change in KEup leads to an appropriate change in KEdown? Does KEup occur at lower doses and earlier time points than KE down and is the incidence of KEup > than that for KEdown? Inconsistencies? | if there is dependent change in both events following exposure to a wide range of specific stressors (extensive evidence for temporal, dose- response and incidence concordance) and no or few data gaps or conflicting data | if there is demonstrated dependent change in both events following exposure to a small number of specific stressors and some evidence inconsistent with the expected pattern that can be explained by factors such as experimental design, technical considerations, differences among laboratories, etc. | if there are limited or no studies reporting dependent change in both events following exposure to a specific stressor (i.e., endpoints never measured in the same study or not at all), and/or lacking evidence of temporal or dose- response concordance, or identification of significant inconsistencies in empirical support across taxa and species that don’t align with the expected pattern for the hypothesised AOP
Relationship 2942: Activation of MEK, ERK1/2 (2146) leads to Increase, intracellular calcium (1339) | Moderate The evidence collection strategy for this AOP focused mainly on metal and metal mixture exposures, of which, there were many that showed dependent change in both these events following exposure. Heavy metals like cadmium can complicate issues related to calcium levels since the metal itself can act in place of calcium in cell function.
Relationship 3140: Increase, intracellular calcium (1339) leads to N/A, Mitchondrial dysfunction 1 (177) | Moderate The evidence collection strategy for this AOP focused mainly on metal and metal mixture exposures. Some inconsistency was documented in the relationship between the two events regarding which preceded the other in different taxa and cell types. Heavy metals like cadmium can complicate issues related to calcium levels since the metal itself can act in place of calcium in cell function.
Relationship 3141: N/A, Mitchondrial dysfunction 1 (177) leads to Increased, Reactive oxygen species (1115) | High The evidence collection strategy for this AOP focused mainly on metal and metal mixture exposures, of which, there were many that showed dependent change in both these events following exposure.
Relationship 2966: Increased, Reactive oxygen species (1115) leads to Apoptosis (1262) | High The evidence collection strategy for this AOP focused mainly on metal and metal mixture exposures, of which, there were many that showed dependent change in both these events following exposure.
Relationship 2967: Apoptosis (1262) leads to N/A, Neurodegeneration (352) | High The evidence collection strategy for this AOP focused mainly on metal and metal mixture exposures, of which, there were many that showed dependent change in both these events following exposure. There are also numerous studies investigating this relationship in the context of neurodegenerative diseases.
Relationship 1069: N/A, Neurodegeneration (352) leads to Impairment, Learning and memory (341) | High The evidence collection strategy for this AOP focused mainly on metal and metal mixture exposures, of which, there were many that showed dependent change in both these events following exposure. There are also numerous studies investigating this relationship in the context of neurodegenerative diseases.
Relationship 2968: Increase, intracellular calcium (1339) leads to Apoptosis (1262) | High The evidence collection strategy for this AOP focused mainly on metal and metal mixture exposures, of which, there were many that showed dependent change in both these events following exposure.

Known modulating factors:
Modulating Factor (MF) | Influence or Outcome | KER(s) involved
| |

Potential applications:
Developmental neurotoxicity (DNT) is an adverse outcome of concern to multiple regulatory agencies. In vitro screening assays for MEK-ERK1/2 activation would not be recommended as a direct alternative or replacement to established DNT assays like OECD Test No. 426 (OECD 2007). However, detection of MEK-ERK1/2 activation in neuronal cell types may be used to prioritize chemicals with potential to elicit neurotoxicity and flag them for testing in ortogonal assays for evaluating DNT, including proposed alternative test methods (Bal-Price et al. 2018; Crofton et al 2022).

References:
Asit Rai and others, Characterization of Developmental Neurotoxicity of As, Cd, and Pb Mixture: Synergistic Action of Metal Mixture in Glial and Neuronal Functions, Toxicological Sciences, Volume 118, Issue 2, December 2010, Pages 586–601, https://doi.org/10.1093/toxsci/kfq266
Backhaus T, Faust M. Predictive environmental risk assessment of chemical mixtures: A conceptual framework. Environmental Science & Technology, 2012; 46(5):2564–2573.
Bal-Price A, Crofton KM, Sachana M, Shafer TJ, Behl M, Forsby A, Hargreaves A, Landesmann B, Lein PJ, Louisse J, Monnet-Tschudi F, Paini A, Rolaki A, Schrattenholz A, Sunol C, van Thriel C, Whelan M, Fritsche E. Putative adverse outcome pathways relevant to neurotoxicity. Critical Reviews in Toxicology, 2015; 45(1):83–91.
Bal-Price A, Hogberg HT, Crofton KM, Daneshian M, FitzGerald RE, Fritsche E, Heinonen T, Hougaard Bennekou S, Klima S, Piersma AH, Sachana M, Shafer TJ, Terron A, Monnet-Tschudi F, Viviani B, Waldmann T, Westerink RHS, Wilks MF, Witters H, Zurich MG, Leist M. Recommendation on test readiness criteria for new approach methods in toxicology: Exemplified for developmental neurotoxicity. ALTEX. 2018;35(3):306-352. doi: 10.14573/altex.1712081. Erratum in: ALTEX. 2019;36(3):506.
Barker GR, Warburton EC. 2011. When is the hippocampus involved in recognition memory? J Neurosci 31(29): 10721-10731.
Crofton KM, Bassan A, Behl M, Chushak YG, Fritsche E, Gearhart JM, Marty MS, Mumtaz M, Pavan M, Ruiz P, Sachana M, Selvam R, Shafer TJ, Stavitskaya L, Szabo DT, Szabo ST, Tice RR, Wilson D, Woolley D, Myatt GJ. Current status and future directions for a neurotoxicity hazard assessment framework that integrates in silico approaches. Comput Toxicol. 2022 May;22:100223. doi: 10.1016/j.comtox.2022.100223.
International Programme on Chemical Safety (IPCS),World Health Organization (WHO). Assessment of combined exposures to multiple chemicals. Report of a WHO/IPCS International Workshop, 2009.
Kannan, K, Jain, SK. Oxidative stress and apoptosis. Pathophysiology. 2000. 7:153-163.
Katherine von Stackelberg & Elizabeth Guzy & Tian Chu & Birgit Claus Henn, 2015. "Exposure to Mixtures of Metals and Neurodevelopmental Outcomes: A Multidisciplinary Review Using an Adverse Outcome Pathway Framework," Risk Analysis, John Wiley & Sons, vol. 35(6), pages 971-1016, June.
M.Teresa Antonio, Noelia López, M.Luisa Leret, Pb and Cd poisoning during development alters cerebellar and striatal function in rats, Toxicology, Volume 176, Issues 1–2, 2002,
Pages 59-66, ISSN 0300-483X, https://doi.org/10.1016/S0300-483X(02)00137-3
MacDonell MM, Haroun LA, Teuschler LK, Rice GE, Hertzberg RC, Butler JP, Chang Y-S, Clark SL, John AP, Perry CS, Garcia SS, Jacob JH, Scofield MA. 2013. Cumulative risk assessment toolbox:Methods and approaches for the practitioner. Journal of Toxicology, 2013; Article ID 310904, doi:10.1155/2013/310904.
Mattson, M. Apoptosis in neurodegenerative disorders. Nat Rev Mol Cell Biol 1, 120–130 (2000). https://doi.org/10.1038/35040009
OECD (2007), Test No. 426: Developmental Neurotoxicity Study, OECD Guidelines for the Testing of Chemicals, Section 4, OECD Publishing, Paris, https://doi.org/10.1787/9789264067394-en.
Okouchi, Masahiro, et al. "Neuronal apoptosis in neurodegeneration." Antioxidants & redox signaling 9.8 (2007): 1059-1096.
Schubert D, Martens GJM, Kolk SM. Molecular underpinnings of prefrontal cortex development in rodents provide insights into the etiology of neurodevelopmental disorders. Molecular Psychiatry, 2013; 2014:1–15.
Yuan, Yan, et al. "Cadmium-induced apoptosis in primary rat cerebral cortical neurons culture is mediated by a calcium signaling pathway." PloS one 8.5 (2013): e64330.